Organism: Klebsiella pneumoniae

Sub-pathway: (R,R)-butane-2,3-diol from pyruvate
Step 1 of 3: Acetolactate synthase, catabolic, gene budB, UniProt P27696, EC 2.2.1.6
  2 pyruvate + H(+) = (2S)-2-acetolactate + CO2 [RHEA:25249]

Pathway: (R,R)-butane-2,3-diol biosynthesis (polyol metabolism) in Klebsiella pneumoniae.
